DRD2 forms a heteromer with GHSR in spinal cord neurons, promoting G-alpha-q/11 (phospholipase c-activating, IP3, DAG)-mediated signaling (Human).
Organism: Homo sapiens
Type: Gene Ontology causal activity model
Gene products: DRD2, GHSR, GNAQ, PLCB3

Activities in causal order:
1. dopamine neurotransmitter receptor activity, enabled by DRD2 [PMID 33571431]
   input: GHSR [GO_REF:0000024]; dopaminium(1+) [PMID 33571431]
   occurs in: plasma membrane (part of spinal cord) [PMID 23493394]
   part of: phospholipase C-activating G protein-coupled receptor signaling pathway (part of regulation of defecation) [GO_REF:0000024]
   directly positively regulates (+) step 2 (GHSR coreceptor activity) [PMID 33571432]
2. coreceptor activity, enabled by GHSR [GO_REF:0000024]
   input: GNAQ [GO_REF:0000024]
   occurs in: plasma membrane (part of spinal cord) [PMID 35027551]
   part of: phospholipase C-activating G protein-coupled receptor signaling pathway (part of regulation of defecation) [GO_REF:0000024]
   directly positively regulates (+) step 3 (GNAQ G protein activity) [PMID 37591889]
3. G protein activity, enabled by GNAQ [PMID 37991948]
   occurs in: cytoplasmic side of plasma membrane [PMID 19001095]
   part of: phospholipase C-activating G protein-coupled receptor signaling pathway [PMID 37991948]
   directly positively regulates (+) step 4 (PLCB3 phosphatidylinositol-4,5-bisphosphate phospholipase C activity) [PMID 37991948]
4. phosphatidylinositol-4,5-bisphosphate phospholipase C activity, enabled by PLCB3 [PMID 9188725]
   occurs in: cytoplasm [PMID 29122926]
   output: 1D-myo-inositol 1,4,5-trisphosphate(6-) [PMID 9188725]; 1,2-diacyl-sn-glycerol [PMID 9188725]
   part of: phospholipase C-activating G protein-coupled receptor signaling pathway [PMID 20966218]